Caption: Effects of LRRK2 and α-synuclein on the autophagy-lysosomal pathway. This is an example of how LRRK2 and α-synuclein can have convergent mechanisms with both affecting the autophagy-lysosomal system but each acting on different targets within the system. Mutant or aggregated α-synuclein can block CMA and autophagosome formation, while mutant LRRK2 can also block CMA, disrupt mitophagy or delay autophagosome trafficking.
Paper: LRRK2 and α-Synuclein: Distinct or Synergistic Players in Parkinson’s Disease?. Darren M. O’Hara, et al. Front Neurosci. 2020;14:577. PMC7311858, FIGURE 3
Pathway figure: LRRK2 and Alpha-synuclein on the autophagy-lysosomal pathway
